Alyref2 (MGI:MGI:1913144)
GO-CAM causal activity model. Organism: Mus musculus.

Annotated activities:
- Alyref2 has RNA binding [PMID 10786854]
- Alyref2 has single-stranded DNA binding [PMID 10786854]